Pathway: L-serine biosynthesis
Organism: Bordetella bronchiseptica (strain ATCC BAA-588 / NCTC 13252 / RB50) (Alcaligenes bronchisepticus)

Class: Amino-acid biosynthesis

Sub-pathway: L-serine from 3-phospho-D-glycerate
Step 2 of 3: Phosphoserine aminotransferase, gene serC (BB3472), UniProt Q7WGU2, EC 2.6.1.52
  O-phospho-L-serine + 2-oxoglutarate = 3-phosphooxypyruvate + L-glutamate [RHEA:14329]
  4-(phosphooxy)-L-threonine + 2-oxoglutarate = (R)-3-hydroxy-2-oxo-4-phosphooxybutanoate + L-glutamate [RHEA:16573]
  Cofactors: pyridoxal 5'-phosphate
  Location: Cytoplasm
  Function: Catalyzes the reversible conversion of 3-phosphohydroxypyruvate to phosphoserine and of 3-hydroxy-2-oxo-4-phosphonooxybutanoate to phosphohydroxythreonine.
  Evidence for the pathway: by sequence model
